Biosynthesis of Unsaturated Fatty Acids (Icosanoyl-CoA) (SMP0002346, PW002434)

Organism: Saccharomyces cerevisiae
Category: Metabolite Pathway / Metabolic

Description:
The biosynthesis of unsaturated fatty acids begins with palmitic acid interacting with ATP and Coenzyme A through an acyl-CoA synthetase resulting in the release of AMP, diphosphate and palmitoyl-CoA. This compound then enters the cycle of unsaturated fatty acid elongation This cycle starts with the acyl-CoA reacting with a hydrogen ion and a malonyl-CoA through a 3-oxo-stearoyl-CoA synthase resulting in the release of a coenzyme A, a carbon dioxide molecule and a 3-oxoacyl-CoA. The 3-oxoacyl-CoA then reacts with a hydrogen ion and an NADPH through a 3-oxoacyl-CoA reductase resulting in the release of an NADP and a (3R)-3-hydroxy-acyl-CoA. The resulting compound then reacts with a trans-2-enoyl-CoA hydratase 2 resulting in the release of water and trans-2,3-dehydroacyl-CoA. This compound then reacts with a hydrogen ion and a NADPH through a enoyl-CoA reductase resulting in the release of a NADP and a new acyl-CoA. The cycle goes from palmitoyl-CoA-->stearoyl-CoA-->eicosanoyl-CoA-->docosanoyl-CoA-->tetracosanoyl-CoA-->hexacosanoyl-CoA. The long chain fatty acids are then incorporated into the sphingolipid pathway. The long chain fatty acid reacts with a phytosphingosine through a ceramide synthase resulting in the release of a hydrogen ion, a coenzyme A and a N-acyl-phytosphinganine.

Reactions and transport:
1. Coenzyme A + Palmitic acid + Adenosine triphosphate => Palmityl-CoA + Adenosine monophosphate + Pyrophosphate; catalyst: Acyl-CoA synthase (FAA4, FAA1, FAA3, FAT1, FAA2); EC 6.2.1.3
2. Palmityl-CoA + Hydrogen Ion + Malonyl-CoA => Coenzyme A + Carbon dioxide + 3-Oxooctadecanoyl-CoA; catalyst: 3-ketoacyl-CoA synthase ELO1 (ELO1); EC 2.3.1.199
3. Hydrogen Ion + NADPH + 3-Oxooctadecanoyl-CoA => (3R)-3-hydroxy-stearoyl-CoA + NADP; catalyst: 3-oxoacyl-[acyl-carrier-protein] reductase (OAR1); EC 1.1.1.100
4. (3R)-3-hydroxy-stearoyl-CoA => Water + (2E)-Octadecenoyl-CoA; catalyst: Peroxisomal hydratase-dehydrogenase-epimerase (FOX2); EC 4.2.1.119,1.1.1.n12
5. (2E)-Octadecenoyl-CoA + Hydrogen Ion + NADPH => Stearoyl-CoA + NADP; catalyst: 2-enoyl thioester reductase (ETR1); EC 1.3.1.10,1.3.1.38
6. Water + Stearoyl-CoA => Coenzyme A + Stearic acid + Hydrogen Ion; catalyst: Peroxisomal acyl-coenzyme A thioester hydrolase 1 (TES1); EC 3.1.2.2
7. Stearoyl-CoA + Hydrogen Ion + Malonyl-CoA => Coenzyme A + 3-oxoicosanoyl-CoA + Carbon dioxide; catalyst: 3-ketoacyl-CoA synthase ELO1 (ELO1)
8. 3-oxoicosanoyl-CoA + Hydrogen Ion + NADPH => NADP + (3R)-3-hydroxy-arachidoyl-CoA; catalyst: 3-oxoacyl-[acyl-carrier-protein] reductase (OAR1)
9. (3R)-3-hydroxy-arachidoyl-CoA => Water + (2E)-eicosenoyl-CoA; catalyst: Peroxisomal hydratase-dehydrogenase-epimerase (FOX2)
10. Hydrogen Ion + (2E)-eicosenoyl-CoA + NADPH => Eicosanoyl-CoA + NADP; catalyst: 2-enoyl thioester reductase (ETR1)
11. Palmityl-CoA + Hydrogen Ion + L-Serine => Coenzyme A + 3-Dehydrosphinganine + Carbon dioxide; catalyst: Serine palmitoyltransferase 1 (LCB1); EC 2.3.1.50; in Cytosol
12. Hydrogen Ion + NADPH + 3-Dehydrosphinganine => Sphinganine + NADP; catalyst: 3-ketosphinganine reductase (TSC10); EC 1.1.1.102
13. Sphinganine + 2 Hydrogen Ion + Oxygen + ferrocytochrome b5 => Water + Phytosphingosine + ferricytochrome b5; catalyst: dihydrosphingosine C-4 hydroxylase (SUR2); EC 1.-.-.-
14. Eicosanoyl-CoA + Phytosphingosine => Coenzyme A + Hydrogen Ion + N-icosanoylphytosphingosine; catalyst: Ceramide synthase subunit LIP1 (LIP1)

Proteins:
3-ketoacyl-CoA synthase ELO1 (ELO1, P39540); Long-chain-fatty-acid--CoA ligase 2 (FAA2, P39518); Serine palmitoyltransferase 1 (LCB1, P25045); 3-ketosphinganine reductase (TSC10, P38342); dihydrosphingosine C-4 hydroxylase (SUR2, P38992); Peroxisomal hydratase-dehydrogenase-epimerase (FOX2, Q02207); 3-oxoacyl-[acyl-carrier-protein] reductase (OAR1, P35731); Peroxisomal acyl-coenzyme A thioester hydrolase 1 (TES1, P41903); 2-enoyl thioester reductase (ETR1, P38071); long chain fatty acyl:CoA synthetase (FAA4, P47912); Very long-chain fatty acid transport protein (FAT1, P38225); Long-chain-fatty-acid--CoA ligase 3 (FAA3, P39002); Long-chain-fatty-acid--CoA ligase 1 (FAA1, P30624); Ceramide synthase subunit LIP1 (LIP1, A6ZN14); ferrocytochrome b5

Metabolites:
(2E)-Octadecenoyl-CoA; (2E)-eicosenoyl-CoA; (3R)-3-hydroxy-arachidoyl-CoA; (3R)-3-hydroxy-stearoyl-CoA; 3-Dehydrosphinganine; 3-Oxooctadecanoyl-CoA; 3-oxoicosanoyl-CoA; Adenosine monophosphate; Adenosine triphosphate; Carbon dioxide; Coenzyme A; Eicosanoyl-CoA; Hydrogen Ion; L-Serine; Malonyl-CoA; N-icosanoylphytosphingosine; NADP; NADPH; Oxygen; Palmitic acid; Palmityl-CoA; Phytosphingosine; Pyrophosphate; Sphinganine; Stearic acid; Stearoyl-CoA; Water; ferricytochrome b5

References:
PMID 12452424, PMID 12069845, PMID 12484746, PMID 16730802, PMID 16980694, PMID 11113186, PMID 16950653, PMID 7962057, PMID 8027063, PMID 10092594, PMID 11330035, PMID 8206942, PMID 22493507, PMID 17652520, PMID 2066332, PMID 8058731, PMID 9169872